entinostat (part 3 of 13)
Homo sapiens, Comparative Toxicogenomics Database, MeSH C118739

- [NOG protein co-treated with entinostat co-treated with dorsomorphin co-treated with 4-(5-benzo(1,3)dioxol-5-yl-4-pyridin-2-yl-1H-imidazol-2-yl)benzamide] results in increased expression of C8ORF34-AS1 mRNA (PMID 27188386)
- [NOG protein co-treated with entinostat co-treated with dorsomorphin co-treated with 4-(5-benzo(1,3)dioxol-5-yl-4-pyridin-2-yl-1H-imidazol-2-yl)benzamide] results in decreased expression of C8ORF76 mRNA (PMID 27188386)
- [NOG protein co-treated with entinostat co-treated with dorsomorphin co-treated with 4-(5-benzo(1,3)dioxol-5-yl-4-pyridin-2-yl-1H-imidazol-2-yl)benzamide] results in decreased expression of C9ORF72 mRNA (PMID 27188386)
- [NOG protein co-treated with entinostat co-treated with dorsomorphin co-treated with 4-(5-benzo(1,3)dioxol-5-yl-4-pyridin-2-yl-1H-imidazol-2-yl)benzamide] results in increased expression of CA12 mRNA (PMID 27188386)
- [NOG protein co-treated with entinostat co-treated with dorsomorphin co-treated with 4-(5-benzo(1,3)dioxol-5-yl-4-pyridin-2-yl-1H-imidazol-2-yl)benzamide] results in increased expression of CA13 mRNA (PMID 27188386)
- [NOG protein co-treated with entinostat co-treated with dorsomorphin co-treated with 4-(5-benzo(1,3)dioxol-5-yl-4-pyridin-2-yl-1H-imidazol-2-yl)benzamide] results in increased expression of CACNA2D1 mRNA (PMID 27188386)
- [NOG protein co-treated with entinostat co-treated with dorsomorphin co-treated with 4-(5-benzo(1,3)dioxol-5-yl-4-pyridin-2-yl-1H-imidazol-2-yl)benzamide] results in decreased expression of CACNB2 mRNA (PMID 27188386)
- [NOG protein co-treated with entinostat co-treated with dorsomorphin co-treated with 4-(5-benzo(1,3)dioxol-5-yl-4-pyridin-2-yl-1H-imidazol-2-yl)benzamide] results in decreased expression of CADM4 mRNA (PMID 27188386)
- [NOG protein co-treated with entinostat co-treated with dorsomorphin co-treated with 4-(5-benzo(1,3)dioxol-5-yl-4-pyridin-2-yl-1H-imidazol-2-yl)benzamide] results in increased expression of CALB1 mRNA (PMID 27188386)
- [NOG protein co-treated with entinostat co-treated with dorsomorphin co-treated with 4-(5-benzo(1,3)dioxol-5-yl-4-pyridin-2-yl-1H-imidazol-2-yl)benzamide] results in increased expression of CALCA mRNA (PMID 27188386)
- [NOG protein co-treated with entinostat co-treated with dorsomorphin co-treated with 4-(5-benzo(1,3)dioxol-5-yl-4-pyridin-2-yl-1H-imidazol-2-yl)benzamide] results in decreased expression of CALML4 mRNA (PMID 27188386)
- [NOG protein co-treated with entinostat co-treated with dorsomorphin co-treated with 4-(5-benzo(1,3)dioxol-5-yl-4-pyridin-2-yl-1H-imidazol-2-yl)benzamide] results in decreased expression of CAMK2N1 mRNA (PMID 27188386)
- [NOG protein co-treated with entinostat co-treated with dorsomorphin co-treated with 4-(5-benzo(1,3)dioxol-5-yl-4-pyridin-2-yl-1H-imidazol-2-yl)benzamide] results in decreased expression of CAP2 mRNA (PMID 27188386)
- [NOG protein co-treated with entinostat co-treated with dorsomorphin co-treated with 4-(5-benzo(1,3)dioxol-5-yl-4-pyridin-2-yl-1H-imidazol-2-yl)benzamide] results in decreased expression of CAPN6 mRNA (PMID 27188386)
- [NOG protein co-treated with entinostat co-treated with dorsomorphin co-treated with 4-(5-benzo(1,3)dioxol-5-yl-4-pyridin-2-yl-1H-imidazol-2-yl)benzamide] results in increased expression of CARD19 mRNA (PMID 27188386)
- [NOG protein co-treated with entinostat co-treated with dorsomorphin co-treated with 4-(5-benzo(1,3)dioxol-5-yl-4-pyridin-2-yl-1H-imidazol-2-yl)benzamide] results in increased expression of CARS1 mRNA (PMID 27188386)
- MC1568 inhibits the reaction [entinostat results in increased activity of CASP3 protein] (PMID 25068794)
- [NOG protein co-treated with entinostat co-treated with dorsomorphin co-treated with 4-(5-benzo(1,3)dioxol-5-yl-4-pyridin-2-yl-1H-imidazol-2-yl)benzamide] results in increased expression of CASP8 mRNA (PMID 27188386)
- [NOG protein co-treated with entinostat co-treated with dorsomorphin co-treated with 4-(5-benzo(1,3)dioxol-5-yl-4-pyridin-2-yl-1H-imidazol-2-yl)benzamide] results in decreased expression of CASTOR3P mRNA (PMID 27188386)
- [NOG protein co-treated with entinostat co-treated with dorsomorphin co-treated with 4-(5-benzo(1,3)dioxol-5-yl-4-pyridin-2-yl-1H-imidazol-2-yl)benzamide] results in decreased expression of CBFB mRNA (PMID 27188386)
- [NOG protein co-treated with entinostat co-treated with dorsomorphin co-treated with 4-(5-benzo(1,3)dioxol-5-yl-4-pyridin-2-yl-1H-imidazol-2-yl)benzamide] results in increased expression of CBLC mRNA (PMID 27188386)
- [NOG protein co-treated with entinostat co-treated with dorsomorphin co-treated with 4-(5-benzo(1,3)dioxol-5-yl-4-pyridin-2-yl-1H-imidazol-2-yl)benzamide] results in increased expression of CBLN1 mRNA (PMID 27188386)
- [NOG protein co-treated with entinostat co-treated with dorsomorphin co-treated with 4-(5-benzo(1,3)dioxol-5-yl-4-pyridin-2-yl-1H-imidazol-2-yl)benzamide] results in increased expression of CBR3 mRNA (PMID 27188386)
- [NOG protein co-treated with entinostat co-treated with dorsomorphin co-treated with 4-(5-benzo(1,3)dioxol-5-yl-4-pyridin-2-yl-1H-imidazol-2-yl)benzamide] results in increased expression of CBS mRNA (PMID 27188386)
- [NOG protein co-treated with entinostat co-treated with dorsomorphin co-treated with 4-(5-benzo(1,3)dioxol-5-yl-4-pyridin-2-yl-1H-imidazol-2-yl)benzamide] results in decreased expression of CCDC121 mRNA (PMID 27188386)
- [NOG protein co-treated with entinostat co-treated with dorsomorphin co-treated with 4-(5-benzo(1,3)dioxol-5-yl-4-pyridin-2-yl-1H-imidazol-2-yl)benzamide] results in increased expression of CCDC13 mRNA (PMID 27188386)
- [NOG protein co-treated with entinostat co-treated with dorsomorphin co-treated with 4-(5-benzo(1,3)dioxol-5-yl-4-pyridin-2-yl-1H-imidazol-2-yl)benzamide] results in decreased expression of CCDC136 mRNA (PMID 27188386)
- [NOG protein co-treated with entinostat co-treated with dorsomorphin co-treated with 4-(5-benzo(1,3)dioxol-5-yl-4-pyridin-2-yl-1H-imidazol-2-yl)benzamide] results in increased expression of CCDC140 mRNA (PMID 27188386)
- [NOG protein co-treated with entinostat co-treated with dorsomorphin co-treated with 4-(5-benzo(1,3)dioxol-5-yl-4-pyridin-2-yl-1H-imidazol-2-yl)benzamide] results in decreased expression of CCDC177 mRNA (PMID 27188386)
- [NOG protein co-treated with entinostat co-treated with dorsomorphin co-treated with 4-(5-benzo(1,3)dioxol-5-yl-4-pyridin-2-yl-1H-imidazol-2-yl)benzamide] results in decreased expression of CCDC50 mRNA (PMID 27188386)
- [NOG protein co-treated with entinostat co-treated with dorsomorphin co-treated with 4-(5-benzo(1,3)dioxol-5-yl-4-pyridin-2-yl-1H-imidazol-2-yl)benzamide] results in increased expression of CCDC69 mRNA (PMID 27188386)
- [NOG protein co-treated with entinostat co-treated with dorsomorphin co-treated with 4-(5-benzo(1,3)dioxol-5-yl-4-pyridin-2-yl-1H-imidazol-2-yl)benzamide] results in decreased expression of CCDC80 mRNA (PMID 27188386)
- [NOG protein co-treated with entinostat co-treated with dorsomorphin co-treated with 4-(5-benzo(1,3)dioxol-5-yl-4-pyridin-2-yl-1H-imidazol-2-yl)benzamide] results in decreased expression of CCDC92 mRNA (PMID 27188386)
- [NOG protein co-treated with entinostat co-treated with dorsomorphin co-treated with 4-(5-benzo(1,3)dioxol-5-yl-4-pyridin-2-yl-1H-imidazol-2-yl)benzamide] results in decreased expression of CCKBR mRNA (PMID 27188386)
- [NOG protein co-treated with entinostat co-treated with dorsomorphin co-treated with 4-(5-benzo(1,3)dioxol-5-yl-4-pyridin-2-yl-1H-imidazol-2-yl)benzamide] results in increased expression of CCL26 mRNA (PMID 27188386)
- [NOG protein co-treated with entinostat co-treated with dorsomorphin co-treated with 4-(5-benzo(1,3)dioxol-5-yl-4-pyridin-2-yl-1H-imidazol-2-yl)benzamide] results in increased expression of CCM2L mRNA (PMID 27188386)
- [fludarabine co-treated with entinostat] results in decreased expression of CCNA2 protein (PMID 15059916)
- [fludarabine co-treated with entinostat] results in decreased expression of CCND1 protein (PMID 15059916)
- [fludarabine co-treated with entinostat] results in decreased phosphorylation of and results in increased degradation of CCND1 protein (PMID 15059916)
- [NOG protein co-treated with entinostat co-treated with dorsomorphin co-treated with 4-(5-benzo(1,3)dioxol-5-yl-4-pyridin-2-yl-1H-imidazol-2-yl)benzamide] results in increased expression of CCND1 mRNA (PMID 27188386)
- [fludarabine co-treated with entinostat] results in decreased expression of CCNE1 protein (PMID 15059916)
- [NOG protein co-treated with entinostat co-treated with dorsomorphin co-treated with 4-(5-benzo(1,3)dioxol-5-yl-4-pyridin-2-yl-1H-imidazol-2-yl)benzamide] results in decreased expression of CCNE2 mRNA (PMID 27188386)
- [NOG protein co-treated with entinostat co-treated with dorsomorphin co-treated with 4-(5-benzo(1,3)dioxol-5-yl-4-pyridin-2-yl-1H-imidazol-2-yl)benzamide] results in decreased expression of CCNG2 mRNA (PMID 27188386)
- [NOG protein co-treated with entinostat co-treated with dorsomorphin co-treated with 4-(5-benzo(1,3)dioxol-5-yl-4-pyridin-2-yl-1H-imidazol-2-yl)benzamide] results in decreased expression of CCNT2 mRNA (PMID 27188386)
- [NOG protein co-treated with entinostat co-treated with dorsomorphin co-treated with 4-(5-benzo(1,3)dioxol-5-yl-4-pyridin-2-yl-1H-imidazol-2-yl)benzamide] results in increased expression of CD109 mRNA (PMID 27188386)
- [NOG protein co-treated with entinostat co-treated with dorsomorphin co-treated with 4-(5-benzo(1,3)dioxol-5-yl-4-pyridin-2-yl-1H-imidazol-2-yl)benzamide] results in increased expression of CD19 mRNA (PMID 27188386)
- [NOG protein co-treated with entinostat co-treated with dorsomorphin co-treated with 4-(5-benzo(1,3)dioxol-5-yl-4-pyridin-2-yl-1H-imidazol-2-yl)benzamide] results in increased expression of CD24 mRNA (PMID 27188386)
- [NOG protein co-treated with entinostat co-treated with dorsomorphin co-treated with 4-(5-benzo(1,3)dioxol-5-yl-4-pyridin-2-yl-1H-imidazol-2-yl)benzamide] results in increased expression of CD44 mRNA (PMID 27188386)
- [NOG protein co-treated with entinostat co-treated with dorsomorphin co-treated with 4-(5-benzo(1,3)dioxol-5-yl-4-pyridin-2-yl-1H-imidazol-2-yl)benzamide] results in increased expression of CD58 mRNA (PMID 27188386)
- [NOG protein co-treated with entinostat co-treated with dorsomorphin co-treated with 4-(5-benzo(1,3)dioxol-5-yl-4-pyridin-2-yl-1H-imidazol-2-yl)benzamide] results in increased expression of CD9 mRNA (PMID 27188386)
- [NOG protein co-treated with entinostat co-treated with dorsomorphin co-treated with 4-(5-benzo(1,3)dioxol-5-yl-4-pyridin-2-yl-1H-imidazol-2-yl)benzamide] results in decreased expression of CD99L2 mRNA (PMID 27188386)
- [NOG protein co-treated with entinostat co-treated with dorsomorphin co-treated with 4-(5-benzo(1,3)dioxol-5-yl-4-pyridin-2-yl-1H-imidazol-2-yl)benzamide] results in increased expression of CDA mRNA (PMID 27188386)
- [NOG protein co-treated with entinostat co-treated with dorsomorphin co-treated with 4-(5-benzo(1,3)dioxol-5-yl-4-pyridin-2-yl-1H-imidazol-2-yl)benzamide] results in decreased expression of CDC14A mRNA (PMID 27188386)
- [NOG protein co-treated with entinostat co-treated with dorsomorphin co-treated with 4-(5-benzo(1,3)dioxol-5-yl-4-pyridin-2-yl-1H-imidazol-2-yl)benzamide] results in increased expression of CDCA7L mRNA (PMID 27188386)
- [NOG protein co-treated with entinostat co-treated with dorsomorphin co-treated with 4-(5-benzo(1,3)dioxol-5-yl-4-pyridin-2-yl-1H-imidazol-2-yl)benzamide] results in increased expression of CDCP1 mRNA (PMID 27188386)
- [NOG protein co-treated with entinostat co-treated with dorsomorphin co-treated with 4-(5-benzo(1,3)dioxol-5-yl-4-pyridin-2-yl-1H-imidazol-2-yl)benzamide] results in increased expression of CDH1 mRNA (PMID 27188386)
- [NOG protein co-treated with entinostat co-treated with dorsomorphin co-treated with 4-(5-benzo(1,3)dioxol-5-yl-4-pyridin-2-yl-1H-imidazol-2-yl)benzamide] results in decreased expression of CDH11 mRNA (PMID 27188386)
- [NOG protein co-treated with entinostat co-treated with dorsomorphin co-treated with 4-(5-benzo(1,3)dioxol-5-yl-4-pyridin-2-yl-1H-imidazol-2-yl)benzamide] results in increased expression of CDH18 mRNA (PMID 27188386)
- [NOG protein co-treated with entinostat co-treated with dorsomorphin co-treated with 4-(5-benzo(1,3)dioxol-5-yl-4-pyridin-2-yl-1H-imidazol-2-yl)benzamide] results in decreased expression of CDH2 mRNA (PMID 27188386)
- [NOG protein co-treated with entinostat co-treated with dorsomorphin co-treated with 4-(5-benzo(1,3)dioxol-5-yl-4-pyridin-2-yl-1H-imidazol-2-yl)benzamide] results in increased expression of CDH3 mRNA (PMID 27188386)
- [NOG protein co-treated with entinostat co-treated with dorsomorphin co-treated with 4-(5-benzo(1,3)dioxol-5-yl-4-pyridin-2-yl-1H-imidazol-2-yl)benzamide] results in decreased expression of CDH8 mRNA (PMID 27188386)
- [NOG protein co-treated with entinostat co-treated with dorsomorphin co-treated with 4-(5-benzo(1,3)dioxol-5-yl-4-pyridin-2-yl-1H-imidazol-2-yl)benzamide] results in increased expression of CDH9 mRNA (PMID 27188386)
- [NOG protein co-treated with entinostat co-treated with dorsomorphin co-treated with 4-(5-benzo(1,3)dioxol-5-yl-4-pyridin-2-yl-1H-imidazol-2-yl)benzamide] results in decreased expression of CDK12 mRNA (PMID 27188386)
- 2-morpholin-4-yl-6-thianthren-1-yl-pyran-4-one inhibits the reaction [entinostat results in increased expression of CDKN1A protein] (PMID 18223691)
- Caffeine inhibits the reaction [entinostat results in increased expression of CDKN1A protein] (PMID 18223691)
- entinostat promotes the reaction [Decitabine results in increased expression of CDKN1A protein] (PMID 18223691)
- entinostat promotes the reaction [Etoposide results in increased expression of CDKN1A protein] (PMID 25699604)
- Etoposide promotes the reaction [entinostat results in increased expression of CDKN1A protein] (PMID 25699604)
- [fludarabine co-treated with entinostat] results in decreased expression of CDKN1B protein (PMID 15059916)
- [NOG protein co-treated with entinostat co-treated with dorsomorphin co-treated with 4-(5-benzo(1,3)dioxol-5-yl-4-pyridin-2-yl-1H-imidazol-2-yl)benzamide] results in decreased expression of CDV3 mRNA (PMID 27188386)
- [NOG protein co-treated with entinostat co-treated with dorsomorphin co-treated with 4-(5-benzo(1,3)dioxol-5-yl-4-pyridin-2-yl-1H-imidazol-2-yl)benzamide] results in increased expression of CDYL mRNA (PMID 27188386)
- [NOG protein co-treated with entinostat co-treated with dorsomorphin co-treated with 4-(5-benzo(1,3)dioxol-5-yl-4-pyridin-2-yl-1H-imidazol-2-yl)benzamide] results in increased expression of CEBPB mRNA (PMID 27188386)
- [NOG protein co-treated with entinostat co-treated with dorsomorphin co-treated with 4-(5-benzo(1,3)dioxol-5-yl-4-pyridin-2-yl-1H-imidazol-2-yl)benzamide] results in increased expression of CEBPZ mRNA (PMID 27188386)
- [NOG protein co-treated with entinostat co-treated with dorsomorphin co-treated with 4-(5-benzo(1,3)dioxol-5-yl-4-pyridin-2-yl-1H-imidazol-2-yl)benzamide] results in decreased expression of CELF2 mRNA (PMID 27188386)
- [NOG protein co-treated with entinostat co-treated with dorsomorphin co-treated with 4-(5-benzo(1,3)dioxol-5-yl-4-pyridin-2-yl-1H-imidazol-2-yl)benzamide] results in decreased expression of CENPV mRNA (PMID 27188386)
- [NOG protein co-treated with entinostat co-treated with dorsomorphin co-treated with 4-(5-benzo(1,3)dioxol-5-yl-4-pyridin-2-yl-1H-imidazol-2-yl)benzamide] results in decreased expression of CEP112 mRNA (PMID 27188386)
- [NOG protein co-treated with entinostat co-treated with dorsomorphin co-treated with 4-(5-benzo(1,3)dioxol-5-yl-4-pyridin-2-yl-1H-imidazol-2-yl)benzamide] results in decreased expression of CEP120 mRNA (PMID 27188386)
- [NOG protein co-treated with entinostat co-treated with dorsomorphin co-treated with 4-(5-benzo(1,3)dioxol-5-yl-4-pyridin-2-yl-1H-imidazol-2-yl)benzamide] results in decreased expression of CEP70 mRNA (PMID 27188386)
- [NOG protein co-treated with entinostat co-treated with dorsomorphin co-treated with 4-(5-benzo(1,3)dioxol-5-yl-4-pyridin-2-yl-1H-imidazol-2-yl)benzamide] results in increased expression of CEP85L mRNA (PMID 27188386)
- [NOG protein co-treated with entinostat co-treated with dorsomorphin co-treated with 4-(5-benzo(1,3)dioxol-5-yl-4-pyridin-2-yl-1H-imidazol-2-yl)benzamide] results in increased expression of CFAP95 mRNA (PMID 27188386)
- [NOG protein co-treated with entinostat co-treated with dorsomorphin co-treated with 4-(5-benzo(1,3)dioxol-5-yl-4-pyridin-2-yl-1H-imidazol-2-yl)benzamide] results in increased expression of CFD mRNA (PMID 27188386)
- [NOG protein co-treated with entinostat co-treated with dorsomorphin co-treated with 4-(5-benzo(1,3)dioxol-5-yl-4-pyridin-2-yl-1H-imidazol-2-yl)benzamide] results in decreased expression of CFLAR mRNA (PMID 27188386)
- [NOG protein co-treated with entinostat co-treated with dorsomorphin co-treated with 4-(5-benzo(1,3)dioxol-5-yl-4-pyridin-2-yl-1H-imidazol-2-yl)benzamide] results in increased expression of CGAS mRNA (PMID 27188386)
- [NOG protein co-treated with entinostat co-treated with dorsomorphin co-treated with 4-(5-benzo(1,3)dioxol-5-yl-4-pyridin-2-yl-1H-imidazol-2-yl)benzamide] results in increased expression of CGNL1 mRNA (PMID 27188386)
- [NOG protein co-treated with entinostat co-treated with dorsomorphin co-treated with 4-(5-benzo(1,3)dioxol-5-yl-4-pyridin-2-yl-1H-imidazol-2-yl)benzamide] results in increased expression of CHAC1 mRNA (PMID 27188386)
- [NOG protein co-treated with entinostat co-treated with dorsomorphin co-treated with 4-(5-benzo(1,3)dioxol-5-yl-4-pyridin-2-yl-1H-imidazol-2-yl)benzamide] results in increased expression of CHAC2 mRNA (PMID 27188386)
- [NOG protein co-treated with entinostat co-treated with dorsomorphin co-treated with 4-(5-benzo(1,3)dioxol-5-yl-4-pyridin-2-yl-1H-imidazol-2-yl)benzamide] results in increased expression of CHCHD10 mRNA (PMID 27188386)
- [NOG protein co-treated with entinostat co-treated with dorsomorphin co-treated with 4-(5-benzo(1,3)dioxol-5-yl-4-pyridin-2-yl-1H-imidazol-2-yl)benzamide] results in increased expression of CHGA mRNA (PMID 27188386)
- [NOG protein co-treated with entinostat co-treated with dorsomorphin co-treated with 4-(5-benzo(1,3)dioxol-5-yl-4-pyridin-2-yl-1H-imidazol-2-yl)benzamide] results in increased expression of CHODL mRNA (PMID 27188386)
- [NOG protein co-treated with entinostat co-treated with dorsomorphin co-treated with 4-(5-benzo(1,3)dioxol-5-yl-4-pyridin-2-yl-1H-imidazol-2-yl)benzamide] results in increased expression of CHP2 mRNA (PMID 27188386)
- [NOG protein co-treated with entinostat co-treated with dorsomorphin co-treated with 4-(5-benzo(1,3)dioxol-5-yl-4-pyridin-2-yl-1H-imidazol-2-yl)benzamide] results in increased expression of CHRM3 mRNA (PMID 27188386)
- [NOG protein co-treated with entinostat co-treated with dorsomorphin co-treated with 4-(5-benzo(1,3)dioxol-5-yl-4-pyridin-2-yl-1H-imidazol-2-yl)benzamide] results in increased expression of CHRNA3 mRNA (PMID 27188386)
- [NOG protein co-treated with entinostat co-treated with dorsomorphin co-treated with 4-(5-benzo(1,3)dioxol-5-yl-4-pyridin-2-yl-1H-imidazol-2-yl)benzamide] results in increased expression of CHRNB4 mRNA (PMID 27188386)
- [NOG protein co-treated with entinostat co-treated with dorsomorphin co-treated with 4-(5-benzo(1,3)dioxol-5-yl-4-pyridin-2-yl-1H-imidazol-2-yl)benzamide] results in increased expression of CHST15 mRNA (PMID 27188386)
- [NOG protein co-treated with entinostat co-treated with dorsomorphin co-treated with 4-(5-benzo(1,3)dioxol-5-yl-4-pyridin-2-yl-1H-imidazol-2-yl)benzamide] results in increased expression of CHST4 mRNA (PMID 27188386)
- [NOG protein co-treated with entinostat co-treated with dorsomorphin co-treated with 4-(5-benzo(1,3)dioxol-5-yl-4-pyridin-2-yl-1H-imidazol-2-yl)benzamide] results in increased expression of CHST9 mRNA (PMID 27188386)
- [NOG protein co-treated with entinostat co-treated with dorsomorphin co-treated with 4-(5-benzo(1,3)dioxol-5-yl-4-pyridin-2-yl-1H-imidazol-2-yl)benzamide] results in increased expression of CIMAP3 mRNA (PMID 27188386)
- [NOG protein co-treated with entinostat co-treated with dorsomorphin co-treated with 4-(5-benzo(1,3)dioxol-5-yl-4-pyridin-2-yl-1H-imidazol-2-yl)benzamide] results in increased expression of CITED2 mRNA (PMID 27188386)
- [NOG protein co-treated with entinostat co-treated with dorsomorphin co-treated with 4-(5-benzo(1,3)dioxol-5-yl-4-pyridin-2-yl-1H-imidazol-2-yl)benzamide] results in increased expression of CLDN23 mRNA (PMID 27188386)
- [NOG protein co-treated with entinostat co-treated with dorsomorphin co-treated with 4-(5-benzo(1,3)dioxol-5-yl-4-pyridin-2-yl-1H-imidazol-2-yl)benzamide] results in increased expression of CLDN6 mRNA (PMID 27188386)
- [NOG protein co-treated with entinostat co-treated with dorsomorphin co-treated with 4-(5-benzo(1,3)dioxol-5-yl-4-pyridin-2-yl-1H-imidazol-2-yl)benzamide] results in increased expression of CLDN7 mRNA (PMID 27188386)
- [NOG protein co-treated with entinostat co-treated with dorsomorphin co-treated with 4-(5-benzo(1,3)dioxol-5-yl-4-pyridin-2-yl-1H-imidazol-2-yl)benzamide] results in decreased expression of CLEC18A mRNA (PMID 27188386)
- [NOG protein co-treated with entinostat co-treated with dorsomorphin co-treated with 4-(5-benzo(1,3)dioxol-5-yl-4-pyridin-2-yl-1H-imidazol-2-yl)benzamide] results in increased expression of CLIC4 mRNA (PMID 27188386)
- [NOG protein co-treated with entinostat co-treated with dorsomorphin co-treated with 4-(5-benzo(1,3)dioxol-5-yl-4-pyridin-2-yl-1H-imidazol-2-yl)benzamide] results in increased expression of CLIC6 mRNA (PMID 27188386)
- [NOG protein co-treated with entinostat co-treated with dorsomorphin co-treated with 4-(5-benzo(1,3)dioxol-5-yl-4-pyridin-2-yl-1H-imidazol-2-yl)benzamide] results in decreased expression of CLIP4 mRNA (PMID 27188386)
- [NOG protein co-treated with entinostat co-treated with dorsomorphin co-treated with 4-(5-benzo(1,3)dioxol-5-yl-4-pyridin-2-yl-1H-imidazol-2-yl)benzamide] results in decreased expression of CLP1 mRNA (PMID 27188386)
- [NOG protein co-treated with entinostat co-treated with dorsomorphin co-treated with 4-(5-benzo(1,3)dioxol-5-yl-4-pyridin-2-yl-1H-imidazol-2-yl)benzamide] results in increased expression of CLU mRNA (PMID 27188386)
- [NOG protein co-treated with entinostat co-treated with dorsomorphin co-treated with 4-(5-benzo(1,3)dioxol-5-yl-4-pyridin-2-yl-1H-imidazol-2-yl)benzamide] results in decreased expression of CNKSR2 mRNA (PMID 27188386)
- [NOG protein co-treated with entinostat co-treated with dorsomorphin co-treated with 4-(5-benzo(1,3)dioxol-5-yl-4-pyridin-2-yl-1H-imidazol-2-yl)benzamide] results in increased expression of CNMD mRNA (PMID 27188386)
- [NOG protein co-treated with entinostat co-treated with dorsomorphin co-treated with 4-(5-benzo(1,3)dioxol-5-yl-4-pyridin-2-yl-1H-imidazol-2-yl)benzamide] results in decreased expression of CNOT3 mRNA (PMID 27188386)
- [NOG protein co-treated with entinostat co-treated with dorsomorphin co-treated with 4-(5-benzo(1,3)dioxol-5-yl-4-pyridin-2-yl-1H-imidazol-2-yl)benzamide] results in increased expression of CNPY2 mRNA (PMID 27188386)
- [NOG protein co-treated with entinostat co-treated with dorsomorphin co-treated with 4-(5-benzo(1,3)dioxol-5-yl-4-pyridin-2-yl-1H-imidazol-2-yl)benzamide] results in increased expression of CNRIP1 mRNA (PMID 27188386)
- [NOG protein co-treated with entinostat co-treated with dorsomorphin co-treated with 4-(5-benzo(1,3)dioxol-5-yl-4-pyridin-2-yl-1H-imidazol-2-yl)benzamide] results in increased expression of CNTN1 mRNA (PMID 27188386)
- [NOG protein co-treated with entinostat co-treated with dorsomorphin co-treated with 4-(5-benzo(1,3)dioxol-5-yl-4-pyridin-2-yl-1H-imidazol-2-yl)benzamide] results in increased expression of COBL mRNA (PMID 27188386)
- [NOG protein co-treated with entinostat co-treated with dorsomorphin co-treated with 4-(5-benzo(1,3)dioxol-5-yl-4-pyridin-2-yl-1H-imidazol-2-yl)benzamide] results in decreased expression of COL11A1 mRNA (PMID 27188386)
- [NOG protein co-treated with entinostat co-treated with dorsomorphin co-treated with 4-(5-benzo(1,3)dioxol-5-yl-4-pyridin-2-yl-1H-imidazol-2-yl)benzamide] results in increased expression of COL13A1 mRNA (PMID 27188386)
- [NOG protein co-treated with entinostat co-treated with dorsomorphin co-treated with 4-(5-benzo(1,3)dioxol-5-yl-4-pyridin-2-yl-1H-imidazol-2-yl)benzamide] results in increased expression of COL14A1 mRNA (PMID 27188386)
- [NOG protein co-treated with entinostat co-treated with dorsomorphin co-treated with 4-(5-benzo(1,3)dioxol-5-yl-4-pyridin-2-yl-1H-imidazol-2-yl)benzamide] results in increased expression of COL1A1 mRNA (PMID 27188386)
- [NOG protein co-treated with entinostat co-treated with dorsomorphin co-treated with 4-(5-benzo(1,3)dioxol-5-yl-4-pyridin-2-yl-1H-imidazol-2-yl)benzamide] results in increased expression of COL1A2 mRNA (PMID 27188386)
- [NOG protein co-treated with entinostat co-treated with dorsomorphin co-treated with 4-(5-benzo(1,3)dioxol-5-yl-4-pyridin-2-yl-1H-imidazol-2-yl)benzamide] results in increased expression of COL21A1 mRNA (PMID 27188386)
- [NOG protein co-treated with entinostat co-treated with dorsomorphin co-treated with 4-(5-benzo(1,3)dioxol-5-yl-4-pyridin-2-yl-1H-imidazol-2-yl)benzamide] results in decreased expression of COL2A1 mRNA (PMID 27188386)
- [NOG protein co-treated with entinostat co-treated with dorsomorphin co-treated with 4-(5-benzo(1,3)dioxol-5-yl-4-pyridin-2-yl-1H-imidazol-2-yl)benzamide] results in increased expression of COL5A3 mRNA (PMID 27188386)
- [NOG protein co-treated with entinostat co-treated with dorsomorphin co-treated with 4-(5-benzo(1,3)dioxol-5-yl-4-pyridin-2-yl-1H-imidazol-2-yl)benzamide] results in increased expression of COL6A1 mRNA (PMID 27188386)
- [NOG protein co-treated with entinostat co-treated with dorsomorphin co-treated with 4-(5-benzo(1,3)dioxol-5-yl-4-pyridin-2-yl-1H-imidazol-2-yl)benzamide] results in increased expression of COL6A3 mRNA (PMID 27188386)
- [NOG protein co-treated with entinostat co-treated with dorsomorphin co-treated with 4-(5-benzo(1,3)dioxol-5-yl-4-pyridin-2-yl-1H-imidazol-2-yl)benzamide] results in increased expression of COL8A2 mRNA (PMID 27188386)
- [NOG protein co-treated with entinostat co-treated with dorsomorphin co-treated with 4-(5-benzo(1,3)dioxol-5-yl-4-pyridin-2-yl-1H-imidazol-2-yl)benzamide] results in decreased expression of COL9A1 mRNA (PMID 27188386)
- [NOG protein co-treated with entinostat co-treated with dorsomorphin co-treated with 4-(5-benzo(1,3)dioxol-5-yl-4-pyridin-2-yl-1H-imidazol-2-yl)benzamide] results in increased expression of COL9A3 mRNA (PMID 27188386)
- [NOG protein co-treated with entinostat co-treated with dorsomorphin co-treated with 4-(5-benzo(1,3)dioxol-5-yl-4-pyridin-2-yl-1H-imidazol-2-yl)benzamide] results in decreased expression of COLGALT2 mRNA (PMID 27188386)
- [NOG protein co-treated with entinostat co-treated with dorsomorphin co-treated with 4-(5-benzo(1,3)dioxol-5-yl-4-pyridin-2-yl-1H-imidazol-2-yl)benzamide] results in increased expression of COMTD1 mRNA (PMID 27188386)
- [NOG protein co-treated with entinostat co-treated with dorsomorphin co-treated with 4-(5-benzo(1,3)dioxol-5-yl-4-pyridin-2-yl-1H-imidazol-2-yl)benzamide] results in increased expression of CORO2A mRNA (PMID 27188386)
- [NOG protein co-treated with entinostat co-treated with dorsomorphin co-treated with 4-(5-benzo(1,3)dioxol-5-yl-4-pyridin-2-yl-1H-imidazol-2-yl)benzamide] results in decreased expression of COX11 mRNA (PMID 27188386)
- [NOG protein co-treated with entinostat co-treated with dorsomorphin co-treated with 4-(5-benzo(1,3)dioxol-5-yl-4-pyridin-2-yl-1H-imidazol-2-yl)benzamide] results in increased expression of CPEB1 mRNA (PMID 27188386)
- [NOG protein co-treated with entinostat co-treated with dorsomorphin co-treated with 4-(5-benzo(1,3)dioxol-5-yl-4-pyridin-2-yl-1H-imidazol-2-yl)benzamide] results in increased expression of CPNE4 mRNA (PMID 27188386)
- [NOG protein co-treated with entinostat co-treated with dorsomorphin co-treated with 4-(5-benzo(1,3)dioxol-5-yl-4-pyridin-2-yl-1H-imidazol-2-yl)benzamide] results in increased expression of CPT1A mRNA (PMID 27188386)
- [NOG protein co-treated with entinostat co-treated with dorsomorphin co-treated with 4-(5-benzo(1,3)dioxol-5-yl-4-pyridin-2-yl-1H-imidazol-2-yl)benzamide] results in increased expression of CPXM2 mRNA (PMID 27188386)
